Pathway figure: miRNAs play a central regulatory role in the occurrence and development of HB
Paper: Insights into the mechanisms of microRNAs in hepatoblastoma: from diagnosis to treatment. Meng Kong, et al. Precis Clin Med. 2025 Dec;8(4). PMC12699220, F1
Automatic matches of the figure's words to Homo sapiens gene names (unchecked): WARS1, ITK, SLC22A3, IL1A, IL1B, IL6, TNF

Caption: miRNAs play a central regulatory role in the occurrence and development of HB. The mechanism of action relies mainly on the ability of miRNAs to specifically recognize and bind to the 3' untranslated region of target gene mRNAs, achieving fine-tuned regulation of gene expression at the posttranscriptional level. This regulation profoundly affects various key biological processes in HB tumor cells, including but not limited to abnormal proliferation and uncontrolled growth, dysregulation of the cell cycle process, enhanced invasive and migratory capabilities, acquisition of distant metastatic potential, activation of angiogenesis, and induction of epithelial‒mesenchymal transition (EMT). Notably, individual miRNAs often exhibit significant pleiotropy; they may simultaneously act on multiple target genes or signaling pathways, thereby producing additive or synergistic effects on one or even multiple biological processes mentioned above. Through this complex and extensive regulatory network, specific miRNAs (or miRNA combinations) can powerfully drive the malignant phenotypic evolution of HB, ultimately promoting tumor progression, metastasis, and treatment resistance
